The Mitochondrial ATP synthase Stress-responsive Protein (MASP) Family (TC 8.A.73)

Transporter Classification Database family. Class 8: Accessory Factors Involved in Transport; subclass 8.A: Auxiliary transport proteins. 10 transport systems.

8.A.73.1.1  The mitochondrial ATP synthase stress-responsive protein of 55 aas and 1 TMS, AtMtATP6 or At3g35320; possibly a subunit of the ATP synthase/ATPase (Zhang et al. 2008). Its gene expression is induced by several abiotic stresses: salt, drought, and cold. Over-expression of the AtMtATP6 gene in transgenic yeast and Arabidopsis plants increased the resistance to salts, drought, oxidative and cold stresses (Zhang et al. 2008).
  Example: AtMtATP6 of Arabidopsis thaliana
  Protein: ATP6 (Q9SN96) - ATP synthase small subunit 6-A, mitochondrial - Arabidopsis thaliana (Mouse-ear cress) - 1 TMS

8.A.73.1.2  Stress-induced small mitochondrial ATP synthase protein of 58 aas and 1 TMS.
  Example: ATPase subunit of Micromonas pusilla (Picoplanktonic green alga)
  Protein: MICPUCDRAFT_56599 (C1MMN7) - Predicted protein - Micromonas pusilla (strain CCMP1545) (Picoplanktonic green alga) - 1 TMS

8.A.73.1.3  Uncharacterized protein of 64 aas and 1 TMS.
  Example: UP of Coccomyxa subellipsoidea
  Protein: COCSUDRAFT_54105 (I0YRP2) - Uncharacterized protein - Coccomyxa subellipsoidea C-169 - 1 TMS

8.A.73.1.4  Transmembrane protein of 68 aas and 1 TMS
  Example: TM Protein of Dictyostelium discoideum (Slime mold)
  Protein: DDB_G0275383 (Q553P4) - Transmembrane protein - Dictyostelium discoideum (Slime mold) - 1 TMS

8.A.73.1.5  Uncharacterized protein of 82 aas and 1 TMS.
  Example: UP of Guillardia theta
  Protein: GUITHDRAFT_153074 (L1J6I0) - Uncharacterized protein - Guillardia theta CCMP2712 - 1 TMS

8.A.73.1.6  Uncharacterized protein of 52 aas and 1 TMS
  Example: UP of Salpingoeca rosetta
  Protein: PTSG_10178 (F2UQI9) - Putative uncharacterized protein - Salpingoeca rosetta (strain ATCC 50818 / BSB-021) - 1 TMS

8.A.73.2.1  F-type H+-transporting ATPase subunit j of 51 aas and 1 TMS.
  Example: Subunit j of Rhodosporidium toruloides (Yeast) (Rhodotorula gracilis)
  Protein: M7WCI7 - F-type H+-transporting ATPase subunit j - Rhodosporidium toruloides (strain NP11) (Yeast) - 1 TMS

8.A.73.2.2  F0-ATPase subunit J of 68 aas and 1 TMS
  Example: Subunit J of Schizosaccharomyces japonicus (Fission yeast)
  Protein: B6JZR0 - F0-ATPase subunit J - Schizosaccharomyces japonicus (strain yFS275 / FY16936) (Fission yeast) - 1 TMS

8.A.73.2.3  Subunit I/j of mitochondrial ATP synthase of 63 aas and 1 TMS
  Example: Subunit I/j of Spathaspora passalidarum
  Protein: G3AKL2 - Subunit I/j of mitochondrial ATP synthase - Spathaspora passalidarum (strain NRRL Y-27907 / 11-Y1) - 1 TMS

8.A.73.2.4  ATPase subunit J (Atp18) of 59 aas and 1 TMS.
  Example: Subunit J of Saccharomyces cerevisiae (Baker's yeast)
  Protein: ATP18 (P81450) - ATP synthase subunit J, mitochondrial - Saccharomyces cerevisiae (strain ATCC 204508 / S288c) (Baker's yeast) - 1 TMS - Mitochondrion membrane / Single-pass membrane protein
  Structures: 6B2Z, 6B8H, 6CP3, 6CP5, 6CP6, 6CP7, 6WTD